Relative adenine and thymine (%AT) DNA content of ergot alkaloid synthesis (EAS) loci
Genetics, Genomics and Evolution of Ergot Alkaloid Diversity. Carolyn A. Young, et al. Toxins (Basel). 2015 Apr;7(4):1273-1302. PMC4417967, F2

Relative adenine and thymine (%AT) DNA content of ergot alkaloid synthesis (EAS) loci. Gene name abbreviations are as follow: all eas genes = last letter, cloA = B and dmaW = W. Gene names are colored to represent the stage of the pathway for the encoded product (see ). Pseudogenes are represented by Ψ and white-filled arrows. The major pathway end product of each strain is indicated on the right in bold face (product produced) or regular type (product predicted but not yet tested), or in parentheses (product predicted but undetected). Arrows marked with * represent orthologues of C. purpurea AET79176 (GenBank). Cyan bars indicate repeats, and vertical black bars indicate miniature inverted-repeat transposable elements (MITEs). Where present, telomeres are positioned at left.

Automatic matches of the figure's words to Homo sapiens gene names (unchecked): PRL, LPSA, AFP, PSC, CDC45, FL1, F11
